E2f1: innate immunity interactions
Curated in InnateDB. Organism: Mus musculus.

- E2f1 interacts with Pomc (physical association; Pomc dna). chromatin immunoprecipitation assay, pituitary gland tumor cell line, PMID 25942479
- Myc interacts with E2f1 (physical association). unspecified method, PMID 1549358; chromatin immunoprecipitation assay, epithelial cell, pancreatic islet cancer cell, PMID 20923823
- Rela interacts with E2f1 (physical association). anti bait coimmunoprecipitation, peritoneal macrophage, peritoneum, PMID 22095712
- Tap1 interacts with E2f1 (physical association; Tap1 dna). chromatin immunoprecipitation assay, fibroblast, embryonic fibroblast cell line, PMID 20663889
- Tap2 interacts with E2f1 (physical association; Tap2 dna). chromatin immunoprecipitation assay, fibroblast, embryonic fibroblast cell line, PMID 20663889
- Tapbp interacts with E2f1 (transcriptional regulation; Tapbp dna). chromatin immunoprecipitation assay, fibroblast, embryonic fibroblast cell line, PMID 20663889